# UDP-N-acetylmuramoyl-L-alanyl-gamma-D-glutamyl-meso-2,6-diaminopimelate
KEGG compound C04877
Also called: UDP-N-acetylmuramoyl-L-alanyl-gamma-D-glutamyl-meso-2,6-diaminoheptanedioate; UDP-N-acetyl-alpha-D-muramoyl-L-alanyl-gamma-D-glutamyl-meso-2,6-diaminoheptanedioate; UDP-N-acetylmuramoyl-L-alanyl-D-gamma-glutamyl-meso-2,6-diaminopimelate; UDP-N-acetylmuramoyl-L-alanyl-D-gamma-glutamyl-meso-2,6-diamino-heptanedioate

[Properties]
* Formula: C35H55N7O26P2
* Exact mass: 1051.2672
* Mol weight: 1051.79

[Reactions]
* ATP + UDP-N-acetylmuramoyl-L-alanyl-D-glutamate + meso-2,6-Diaminoheptanedioate <=> ADP + Orthophosphate + UDP-N-acetylmuramoyl-L-alanyl-gamma-D-glutamyl-meso-2,6-diaminopimelate (R02788, EC 6.3.2.13)
* ATP + UDP-N-acetylmuramoyl-L-alanyl-gamma-D-glutamyl-meso-2,6-diaminopimelate + D-Alanyl-D-alanine <=> ADP + Orthophosphate + UDP-N-acetylmuramoyl-L-alanyl-D-glutamyl-6-carboxy-L-lysyl-D-alanyl-D-alanine (R04617, EC 6.3.2.10)
* ATP + UDP-N-acetylmuramate + L-Alanyl-gamma-D-glutamyl-meso-2,6-diaminoheptanedioate <=> ADP + Orthophosphate + UDP-N-acetylmuramoyl-L-alanyl-gamma-D-glutamyl-meso-2,6-diaminopimelate (R10901, EC 6.3.2.45)

[Pathways]
* Lysine biosynthesis (map00300)
* Peptidoglycan biosynthesis (map00550)
* Metabolic pathways (map01100)

[Cross-references]
* PubChem: 7429
* ChEBI: 84805
* J-GLOBAL: J2.757.188C
